Upf complex 2

Organism: Homo sapiens

Subunits:
Regulator of nonsense transcripts 1 (UPF1, UniProt Q92900), EC 3.6.4.-. RNA-dependent helicase and ATPase required for nonsense-mediated decay (NMD) of mRNAs containing premature stop codons. Is recruited to mRNAs upon translation termination and undergoes a cycle of phosphorylation and dephosphorylation; its phosphorylation appears to be a key step in NMD. Recruited by release factors to stalled ribosomes together with the SMG1C protein kinase complex to form the transient SURF (SMG1-UPF1-eRF1-eRF3) complex. In EJC-dependent NMD, the SURF complex associates with the exon junction complex (EJC) (located 50-55 or more nucleotides downstream from the termination codon) through UPF2 and allows the formation of an UPF1-UPF2-UPF3 surveillance complex which is believed to activate NMD. Phosphorylated UPF1 is recognized by EST1B/SMG5, SMG6 and SMG7 which are thought to provide a link to the mRNA degradation machinery involving exonucleolytic and endonucleolytic pathways, and to serve as adapters to protein phosphatase 2A (PP2A), thereby triggering UPF1 dephosphorylation and allowing the recycling of NMD factors. UPF1 can also activate NMD without UPF2 or UPF3, and in the absence of the NMD-enhancing downstream EJC indicative for alternative NMD pathways. Plays a role in replication-dependent histone mRNA degradation at the end of phase S; the function is independent of UPF2. For the recognition of premature termination codons (PTC) and initiation of NMD a competitive interaction between UPF1 and PABPC1 with the ribosome-bound release factors is proposed. The ATPase activity of UPF1 is required for disassembly of mRNPs undergoing NMD. Essential for embryonic viability.
Regulator of nonsense transcripts 2 (UPF2, UniProt Q9HAU5). Involved in nonsense-mediated decay (NMD) of mRNAs containing premature stop codons by associating with the nuclear exon junction complex (EJC). Recruited by UPF3B associated with the EJC core at the cytoplasmic side of the nuclear envelope and the subsequent formation of an UPF1-UPF2-UPF3 surveillance complex (including UPF1 bound to release factors at the stalled ribosome) is believed to activate NMD. In cooperation with UPF3B stimulates both ATPase and RNA helicase activities of UPF1. Binds spliced mRNA.
Regulator of nonsense transcripts 3B (UPF3B, UniProt Q9BZI7). Involved in nonsense-mediated decay (NMD) of mRNAs containing premature stop codons by associating with the nuclear exon junction complex (EJC) and serving as link between the EJC core and NMD machinery. Recruits UPF2 at the cytoplasmic side of the nuclear envelope and the subsequent formation of an UPF1-UPF2-UPF3 surveillance complex (including UPF1 bound to release factors at the stalled ribosome) is believed to activate NMD. In cooperation with UPF2 stimulates both ATPase and RNA helicase activities of UPF1. Binds spliced mRNA upstream of exon-exon junctions. In vitro, stimulates translation; the function is independent of association with UPF2 and components of the EJC core.